Drug: Aurotioprol
KEGG drug D07478
Also called: Allochrysine (TN)

## Properties
- Formula: C3H6AuO4S2.Na
- Exact mass: 389.9271
- Mol weight: 390.17

## Efficacy
- Antirheumatic

## Class
- Anti-inflammatory
- DG01985  Disease modifying anti-rheumatic drug (DMARD)
- DG01912  Gold preparations

## Classification
- Anatomical Therapeutic Chemical (ATC) classification > M MUSCULO-SKELETAL SYSTEM > M01 ANTIINFLAMMATORY AND ANTIRHEUMATIC PRODUCTS > M01C SPECIFIC ANTIRHEUMATIC AGENTS > M01CB Gold preparations > M01CB05 Aurotioprol
- Drug groups > Anti-inflammatory > DG01985  Disease modifying anti-rheumatic drug (DMARD) > DG01912  Gold preparations

## Comment
- Gold preparation
- ATC code: M01CB05

## Cross-references
- CAS: 27279-43-2
- PubChem: 96024436
- NIKKAJI: J35.087G
